Organism: Homo sapiens

Complexes listed under this subunit:
1. [this subunit] x10 [PDB; PDB:9emr, PDB:1k9i, PDB:6ghv]

Subunit: CD209